GET complex
Type: complex
Organism: Homo sapiens
Identifier: SIGNOR-C625
Members: GET1, GET3, CAMLG

Curated causal relations that act on it:
- CAMLG (Guided entry of tail-anchored proteins factor CAMLG) is a component of GET complex (complex).
  Evidence (PMID 32910895; Homo sapiens): Here, we present cryo-electron microscopy reconstructions, native mass spectrometry, and structure-based mutagenesis of human WRB/CAML/TRC40 and yeast Get1/Get2/Get3 complexes. Get3 binding to the membrane insertase supports heterotetramer formation, and phosphatidylinositol binding at the heterotetramer interface stabilizes the insertase for efficient TA insertion in vivo.
- GET1 (Guided entry of tail-anchored proteins factor 1) is a component of GET complex (complex).
  Evidence (PMID 32910895; Homo sapiens): Here, we present cryo-electron microscopy reconstructions, native mass spectrometry, and structure-based mutagenesis of human WRB/CAML/TRC40 and yeast Get1/Get2/Get3 complexes. Get3 binding to the membrane insertase supports heterotetramer formation, and phosphatidylinositol binding at the heterotetramer interface stabilizes the insertase for efficient TA insertion in vivo.
- GET3 (ATPase GET3) is a component of GET complex (complex).
  Evidence (PMID 32910895; Homo sapiens): Here, we present cryo-electron microscopy reconstructions, native mass spectrometry, and structure-based mutagenesis of human WRB/CAML/TRC40 and yeast Get1/Get2/Get3 complexes. Get3 binding to the membrane insertase supports heterotetramer formation, and phosphatidylinositol binding at the heterotetramer interface stabilizes the insertase for efficient TA insertion in vivo.